Metabolic engineering of E
Enhanced bioproduction and processing of mandelic acid enantiomers: towards a sustainable platform for high-value pharmaceutical and polymer applications. Hanan Latif Messiha, et al. Biotechnol Biofuels Bioprod. 2026;19(NA). PMC12822336, F2

Metabolic engineering of E. coli DH5α strain to support the biosynthesis of MA enantiomers. The shikimate pathway uses phosphoenolpyruvate (from glycolysis) and erythrose-4-phosphate (from the pentose phosphate pathway) for the biosynthesis of aromatic amino acids. Glycerol is used as the carbon source in this study. It is converted to glyceraldehyde-3-phosphate, which feeds into both glycolysis and pentose phosphate pathway. Metabolic engineering was carried out to increase flux down the shikimate pathway towards phenylalanine. Various indicated genes encode enzymes involved in this process. Genes coloured in red were deleted from the engineered host. Genes coloured in green were overexpressed from a genome integrated construct. Mutations in aroF and pheA were introduced to relax feedback inhibition. Genes coloured in black indicate native genes that encode isozymes of genes which were deleted. Genes coloured in blue were heterologously expressed from plasmid vectors in the engineered phenylalanine overproduction strain to enable high titre production of MA. Genes encode the following enzymes: ppsA (phosphoenolpyruvate synthase); tktA (transketolase 1); aroF/aroG/aroH (phospho-2-dehydro-3-deoxyheptonate aldolase isozymes sensitive to tyrosine/phenylalanine/tryptophan, respectively); tyrR (transcriptional regulator of aromatic amino acid biosynthesis); tyrA/pheA (chorismate mutase/prephenate dehydratase isozymes specific for phenylalanine and tyrosine, respectively); aspC/hisC/tyrB (amino acid aminotransferases); PmLAAD (L-amino acid deaminase from Proteus mirabilis); SyHMAS (hydroxymandelic acid synthase from Streptomyces yokosukanensis
